Gp49a: innate immunity interactions
Curated in InnateDB. Organism: Mus musculus.

- Stat4 interacts with Gp49a (transcriptional regulation; Gp49a dna). chromatin immunoprecipitation array, CD4-positive helper T cell, PMID 19710469